Organism: Saccharomyces cerevisiae S288C
Source: YeastPathways SGD 22.5

Reaction steps:
1. an electron-transfer quinone + L-proline [in] => an electron-transfer quinol + H+ [in] + (S)-1-pyrroline-5-carboxylate [in] (EC 1.5.5.2)
   enzyme: proline dehydrogenase, encoded by PUT1 (YLR142W); evidence: experimental, PMID 387737
2. H+ + H2O + (S)-1-pyrroline-5-carboxylate <=> L-glutamate-5-semialdehyde (spontaneous)
3. L-glutamate-5-semialdehyde + H2O + NAD+ => L-glutamate + NADH + 2 H+ (EC 1.2.1.88)
   enzyme: L-glutamate γ-semialdehyde dehydrogenase, encoded by PUT2 (YHR037W); evidence: experimental

Genes (2): PUT1, PUT2

This is the pathway L-proline degradation

Identifier: PROUT-PWY
Synonyms: L-proline utilization
Pathway class: L-proline Degradation
Part of: arginine degradation (aerobic)
References: PMID 10629046, 387737

Summary:
Although proline is the least-preferred nitrogen source for many lab strains of S. cerevisiae, it is the most abundant source of nitrogen in grapes, the natural environment of wild yeast [PMID 10629046]. When other sources of nitrogen like ammonia, asparagine or glutamine are unavailabe, S. cerevisiae degrade proline into glutmate via the proline utilization pathway in the mitochondria [PMID 387737], [PMID 387738]. This degradation is catalyzed by proline oxidase and delta 1-pyrroline-5-carboxylate dehydrogenase, which are encoded by the nuclear genes PUT1 and PUT2 respectively [PMID 3537723], [PMID 6358862]. Both PUT1 and PUT2 are positively regulated by the transcriptional activator Put3p [PMID 14517252]. Although Put3p is bound constitutively to the promoters of PUT1 and PUT2, transcriptional upregulation only occurs in the presense of proline and absence of a preferred nitrogen source [PMID 10629046], [PMID 1986247]. PUT1 is also positively regulated by the GATA factors Gln3p and Nil1p/Gat1p [PMID 7891726], [PMID 12796300]. The presence of a good nitrogen source, such as ammonia or glutamine, supresses the proline utilization pathway-an effect known as nitrogen catabolite repression (NCR) [PMID 10640599]. The transcription factors responsible for PUT1 and PUT2 repression by NCR are Ure2p, Dal80p, and Nil2p [PMID 8416910], [PMID 9171427].
